# LysR family transcriptional regulator, transcriptional activator of nhaA
KEGG ortholog K03717
Symbol: nhaR

## Functional classification
KEGG Orthology (KO) > Brite Hierarchies > Protein families: genetic information processing > Transcription factors
Transcription factors > Prokaryotic type > Helix-turn-helix > LysR family

## Genes in model organisms
Escherichia coli K-12 MG1655: nhaR

## Cross-references
COG: COG0583

## References
Rahav-Manor O et al. NhaR, a protein homologous to a family of bacterial regulatory proteins (LysR), regulates nhaA, the sodium proton antiporter gene in Escherichia coli. J Biol Chem 267:10433-8 (1992) PMID:1316901
